# GOLGA7
Organism: Homo sapiens
Identifier: Q7Z5G4
Protein name: Golgin subfamily A member 7

Regulation collected from pathway and interaction resources:
1. FOXP3 (Forkhead box protein P3) regulates transcription of GOLGA7 [HTRIdb; PMID 20554955]
2. Binding partners, no direction known: GOLGA3 [HPRD, Lit-BM-17; PMID 14522980]

Intercellular roles and location: ecm, intracellular, transmembrane